PLA2G4C: innate immunity interactions
Curated in InnateDB. Organism: Homo sapiens.

- PLA2G4C interacts with ATF2 (physical association; PLA2G4C dna). chromatin immunoprecipitation assay, bronchial epithelial cell line, PMID 22082005
- PLA2G4C interacts with JUN (physical association; PLA2G4C dna). chromatin immunoprecipitation assay, bronchial epithelial cell line, PMID 22082005
- PLA2G4C interacts with POLR2F (transcriptional regulation; PLA2G4C dna). chromatin immunoprecipitation assay, lymphocyte, Burkitt lymphoma cell line, PMID 23994473
- PLA2G4C interacts with USF1 (physical association; PLA2G4C dna). chromatin immunoprecipitation assay, bronchial epithelial cell line, PMID 22082005
- RELA interacts with PLA2G4C (physical association; PLA2G4C dna). chromatin immunoprecipitation assay, bronchial epithelial cell line, PMID 22082005
- USF2 interacts with PLA2G4C (physical association; PLA2G4C dna). chromatin immunoprecipitation assay, bronchial epithelial cell line, PMID 22082005